HGSNAT (Homo sapiens): relations recorded in HumanCyc
These relations were computed from reaction records, so a cited paper may support only one of the underlying steps.

HGSNAT catalyses a step that follows the step catalysed by ABHD14B [PMID 31478652]; ACAA1 [PMID 6766863, 11330072]; ACAA2 [PMID 18371312]; ACAT1 [PMID 5725512, 17371050]; ACAT2 [PMID 15733928]; ACLY [PMID 1371749, 17397050, 18024218, 19823584, 20583299, 22102020 and 6 more]; ACSS1; ACSS2 [PMID 10843999, 17397050, 18024218, 19823584, 20583299]; ACSS3; ALDH1B1; ALDH3A1; ALDH3B1; ALDH3B2; ALDH6A1 [PMID 1527093]; HADHB; HMGCL [PMID 8027038]; HMGCLL1 [PMID 17397050, 18024218, 19823584, 20583299, 22847177, 22865860]; MLYCD [PMID 10455107]; SCP2 [PMID 10706581].
HGSNAT catalyses a step that precedes the step catalysed by AACS; ABHD14B [PMID 31478652]; ACAA1 [PMID 6766863, 11330072]; ACAA2 [PMID 18371312]; ACAT1 [PMID 5725512, 17371050]; ACAT2 [PMID 15733928]; ACLY [PMID 22718913]; ACSBG1; ACSBG2; ACSF3 [PMID 21846720]; ACSL1 [PMID 10548543]; ACSL3; ACSL6 [PMID 15655248]; ACSM1 [PMID 10434065, 11470804]; ACSM3; ACSM4; ACSM5; ACSM6; ACSS1; ACSS2 [PMID 10843999]; ACSS3; ALDH1B1; ALDH3A1; ALDH3B1; ALDH3B2.
HGSNAT catalyses a step that precedes the step catalysed by ALDH6A1 [PMID 1527093, 10947204]; BCKDHA [PMID 2365818, 3718468, 9621512]; BCKDHB [PMID 2365818, 3718468, 9621512]; CPT1A [PMID 9691089]; CPT1B [PMID 9344464]; CPT1C; CPT2 [PMID 1528846]; DBT [PMID 2365818, 3718468, 9621512]; DHTKD1 [PMID 23141293]; DLD [PMID 2365818, 3718468, 9621512]; HADHB [PMID 7639525]; SCP2 [PMID 10706581]; SLC27A2 [PMID 10198260, 21683154]; SLC27A4 [PMID 15653672]; SLC27A5.
HGSNAT controls consumption of acetyl-CoA(4-) [PMID 17397050, 18024218, 19823584, 20583299]; heparan sulfate alpha-D-glucosaminide.
HGSNAT controls production of coenzyme A(4-); heparan sulfate N-acetyl-alpha-D-glucosaminide.